PPARG: the dominant regulator among PPARs in dry eye lacrimal gland and diabetic lacrimal gland
PPARγ: the dominant regulator among PPARs in dry eye lacrimal gland and diabetic lacrimal gland. Peng-Yue Mu, et al. Int J Ophthalmol. 2020;13(6):860-869. PMC7270247, F3

. Genes of interest in HIF-1 signaling pathway (A), toll-like receptor pathway (B), and cytokine-cytokine receptor interaction pathway (C), as generated by the DAVID database. The STRING database illustrates the interactions between the 12 genes. The different line colors indicate different potential interactions (D).
